RPS6 (ribosomal protein S6)
Homo sapiens, PhosphoSitePlus regulatory sites

Protein type: Translation
UniProt: P62753

Modified sites with a known effect (4):
- S235 phosphorylation: IAKRRRLsSLRASTS | function: activity, induced; molecular association, regulation; enzymatic activity, induced | process: cell cycle regulation; carcinogenesis, induced; carcinogenesis, inhibited; apoptosis, induced; cell motility, induced; signaling pathway regulation; cell growth, induced; apoptosis, inhibited | other binding: RNA (induced) | note: mTOR signaling | PMID 17360704; 20008839; 21601007; 21750219; 25738361; 34273354; 34523696; 34737445; 35596155; 35998013; 36216931; 36409827; 36635496; 36715448; 37772981
- S236 phosphorylation: AKRRRLSsLRASTSK | function: activity, induced; molecular association, regulation; enzymatic activity, induced | process: cell cycle regulation; carcinogenesis, induced; carcinogenesis, inhibited; apoptosis, induced; cell motility, induced; signaling pathway regulation; cell growth, induced; apoptosis, inhibited | other binding: RNA (induced) | note: mTOR signaling | PMID 17360704; 20008839; 21601007; 21750219; 25738361; 34273354; 34523696; 35596155; 35998013; 36216931; 36409827; 36460969; 36635496; 36715448; 37772981
- S240 phosphorylation: RLSSLRAsTSKSESS | process: carcinogenesis, induced; carcinogenesis, inhibited; apoptosis, induced; cell growth, induced; apoptosis, inhibited; autophagy, inhibited; signaling pathway regulation | PMID 19661320; 24486585; 24678241; 33676898; 34762647; 36149602; 36715448; 37624695
- S244 phosphorylation: LRASTSKsESSQK__ | process: carcinogenesis, induced; carcinogenesis, inhibited; apoptosis, induced; cell growth, induced; apoptosis, inhibited; autophagy, inhibited; signaling pathway regulation | PMID 19661320; 24486585; 24678241; 34762647; 36149602; 36715448; 37624695
